iSynCJ816: Aminosugar metabolism
Organism: Synechocystis sp. PCC 6803
1 reaction and 1 gene.
The model file names no subsystems; reactions are grouped by the subsystem or pathway that their identifiers have in BiGG, VMH, KEGG or MetaCyc, so a group may be only a fragment of its pathway.

- H2O + UDP-N-acetyl-D-glucosamine → N-Acetyl-D-mannosamine + H+ + UDP C9H11N2O12P2 in the cytosol. UDP-N-acetyl-D-glucosamine 2-epimerase (Hydrolysis) (EC 5.1.3.7, 5.1.3.14, 3.2.1.183), encoded by SGL_RS15665.